# AAur_0050 regulon

Organism: Brevibacterium linens BL2
Source: RegPrecise 3
Regulator type: Transcription factor
Size: 1 genes in 1 operons
Method: comparative genomics reconstruction; positions are relative to the first gene's start codon

Regulated operons:
- AAur_0050. Sites: AAGCGTTAGACAATC at -118 (score 3.9); GATTGTTCAACAAGA at -96 (score 4.6). Genes: AAur_0050 (BlinB01001258): Transcriptional regulator, GntR family.

Regulator family: GntR/Others
Regulator locus tag: BlinB01001258
Regulog: AAur_0050 - Micrococcineae
